CGS 35601
Rattus norvegicus, Comparative Toxicogenomics Database, MeSH C511403

CGS 35601 affects the expression of protein:
- Agt, Edn1, Kng1, Nppa (PMID 16364833)
